Pathway figure: Antibiotics doxycycline and minocycline inhibit inflammatory responses to the Lyme disease spirochete Borrelia burgdorferi
Paper: PMC3697124
Possible Homo sapiens genes, matched automatically to the figure's text: EGF, LTA, TIRAP, RELB
